SUR1, mannosylinositol phosphorylceramide synthase catalytic subunit SUR1 (Saccharomyces cerevisiae S288c)
============================================================

Lipid-related gene in the LIPID MAPS Proteome Database (LMP007180). Gene ID 856050. UniProt P33300.

Synonyms: BCL21; CSG1; LPE15
EC Number: 2.4.-.-;
Function: Involved in the synthesis of mannosyl phosphorylinositol ceramide. Catalyzes the addition of mannosyl to phosphorylinositol ceramide. Suppressor of RVS161 mutation
Function: Involved in the synthesis of mannosyl phosphorylinositol ceramide. Catalyzes the addition of mannosyl to phosphorylinositol ceramide. Suppressor of RVS161 mutation. {ECO:0000269 PubMed:12954640}.
Similarity: Belongs to the glycosyltransferase 32 family
Similarity: Belongs to the glycosyltransferase 32 family. {ECO:0000305}.
Subcellular Location: Membrane {ECO:0000305}; Multi-pass membrane protein {ECO:0000305}.
Subcellular Location: Membrane ; Multi-pass membrane protein .
Subunit: Heterodimer of SUR1 and CSG2
Subunit: Heterodimer of SUR1 and CSG2. {ECO:0000269 PubMed:12954640}.
BioCyc pathways: sphingolipid biosynthesis; sphingolipid biosynthesis (yeast)
GO function: mannosyltransferase activity (IMP); transferase activity, transferring glycosyl groups (ISS)
GO process: glycosphingolipid biosynthetic process (IMP); mannosylation (IMP); mannosyl-inositol phosphorylceramide metabolic process (IMP); sphingolipid biosynthetic process (IMP)
GO component: integral component of membrane (IEA); intracellular (IC)
Domains: Glycosyltransferase, DXD sugar-binding motif; Nucleotide-diphospho-sugar transferases